Reaction: H2O + O2 + D-Arginine <-> NH3 + H2O2 + 5-Guanidino-2-oxopentanoate (SABIO-RK)
Pathways: D-Amino acid metabolism; D-Arginine and D-Ornithine metabolism; Metabolic pathways
KEGG Reaction: R02923
MetaNetX Reaction: MNXR97150

Caenorhabditis elegans: D-amino-acid oxidase (EC 1.4.3.3), daao-1 (Q95XG9). Source: Caenorhabditis elegans has two genes encoding functional d-aspartate oxidases (PMID 17140416).
  - O2 + D-Arginine + H2O => H2O2 + 5-Guanidino-2-oxopentanoate + NH3; rate law Michaelis-Menten; recombinant; pH 8.3, 37 °C; Km(D-Arginine) 0.00011 M, concentration(D-Arginine) 0 to 0.04 M, kcat 1.69 s^-1, kcat/Km(D-Arginine) 1.539e+04 M^-1 s^-1, Vmax 4.2e-05 katal g^-1
Caenorhabditis elegans: D-amino-acid oxidase (EC 1.4.3.3), daao-1 (Q95XG9). Source: Comparative characterization of three D-aspartate oxidases and one D-amino acid oxidase from Caenorhabditis elegans (PMID 20564561).
  - D-Arginine + O2 + H2O => H2O2 + NH3 + 5-Guanidino-2-oxopentanoate; cofactor FAD; rate law Michaelis-Menten; recombinant; pH 8.3, 37 °C; concentration(FAD) 6e-05 M, concentration(unknown compound) 0.00027 to 0.067 mg/ml, kcat/Km(D-Arginine) 2802 M^-1 s^-1, kcat 2.83 ± 0.18 s^-1, Km(D-Arginine) 0.00101 ± 0.00018 M, concentration(D-Arginine) 0.0002 to 0.08 M
Homo sapiens: D-amino-acid oxidase (EC 1.4.3.3), DAO (P14920). Source: Comparative characterization of three D-aspartate oxidases and one D-amino acid oxidase from Caenorhabditis elegans (PMID 20564561).
  - D-Arginine + H2O + O2 => H2O2 + 5-Guanidino-2-oxopentanoate + NH3; tissue brain; cofactor FAD; rate law Michaelis-Menten; recombinant; pH 8.3, 37 °C; concentration(D-Arginine) 0.0002 to 0.08 M, concentration(unknown compound) 0.00027 to 0.067 mg/ml, Km(D-Arginine) 0.00517 ± 0.00039 M, concentration(FAD) 6e-05 M, kcat 0.34 ± 0.01 s^-1, kcat/Km(D-Arginine) 65 M^-1 s^-1
Sus scrofa: D-amino-acid oxidase (EC 1.4.3.3), DAO (P00371). Source: Effects of hydrogen bonds in association with flavin and substrate in flavoenzyme d-amino acid oxidase. The catalytic and structural roles of Gly313 and Thr317 (PMID 11754736).
  - O2 + H2O + D-Arginine => H2O2 + NH3 + 5-Guanidino-2-oxopentanoate; tissue kidney; cofactor FAD; recombinant; pH 8.3, 25 °C; concentration(FAD) 2e-05 M, kcat/Km(D-Arginine) 270 M^-1 s^-1, kcat 3.2 s^-1, concentration(O2) 0.00024 M, Km(D-Arginine) 0.0117 M
  - O2 + D-Arginine + H2O => 5-Guanidino-2-oxopentanoate + H2O2 + NH3; tissue kidney; cofactor FAD; concentration(FAD) 2e-05 M, concentration(O2) 0.00024 M, kcat/Km(D-Arginine) 270 M^-1 s^-1, Km(D-Arginine) 0.0143 M, kcat 3.8 s^-1
Sus scrofa: D-amino-acid oxidase (EC 1.4.3.3), DAO (P00371). Source: Engineering the substrate specificity of porcine kidney D-amino acid oxidase by mutagenesis of the active-site lid (PMID 16751595).
  - O2 + D-Arginine + H2O => NH3 + 5-Guanidino-2-oxopentanoate + H2O2; tissue kidney; recombinant; pH 8.3, 25 °C; kcat/Km(D-Arginine) 283.3 M^-1 s^-1, concentration(unknown compound) 3.85e-05 M, concentration(O2) 0.00024 M, kcat 3.167 s^-1, Km(D-Arginine) 0.012 M
  - D-Arginine + O2 + H2O => 5-Guanidino-2-oxopentanoate + H2O2 + NH3; tissue kidney; recombinant; pH 8.3, 25 °C; concentration(O2) 0.00024 M, concentration(unknown compound) 3.85e-05 M, kcat 3.5 s^-1, Km(D-Arginine) 0.013 M
  - O2 + D-Arginine + H2O => NH3 + 5-Guanidino-2-oxopentanoate + H2O2; tissue kidney; kcat 4 s^-1, concentration(O2) 0.00024 M, Km(D-Arginine) 0.003 M, concentration(Enzyme) 3.85e-05 M
  - D-Arginine + H2O + O2 => H2O2 + 5-Guanidino-2-oxopentanoate + NH3; tissue kidney; concentration(Enzyme) 3.85e-05 M, Km(D-Arginine) 0.003 M, kcat 7.5 s^-1, concentration(O2) 0.00024 M
  - H2O + O2 + D-Arginine => H2O2 + NH3 + 5-Guanidino-2-oxopentanoate; tissue kidney; Km(D-Arginine) 0.0017 M, kcat 4 s^-1, concentration(O2) 0.00024 M, concentration(Enzyme) 3.85e-05 M
  - H2O + O2 + D-Arginine => NH3 + 5-Guanidino-2-oxopentanoate + H2O2; tissue kidney; Km(D-Arginine) 0.0059 M, kcat 1.833 s^-1, concentration(Enzyme) 3.85e-05 M, concentration(O2) 0.00024 M
  - D-Arginine + H2O + O2 => 5-Guanidino-2-oxopentanoate + NH3 + H2O2; tissue kidney; concentration(O2) 0.00024 M, concentration(Enzyme) 3.85e-05 M, Km(D-Arginine) 0.0051 M, kcat 2 s^-1